SAGA complex, KAT2A variant
Organism: Mus musculus
Complex Portal accession: CPX-920
Also called: STAGA complex; SPT3-TAF9-GCN5 Acetyltransferase complex; Spt-Ada-Gcn5-acetyltrasferase complex

A transcriptional co-activator complex that preferably acetylates histone H3 and possibly H4. Acetyl-CoA-dependent and appears to require the presence of ATP-dependent chromatin remodeling factors to enable its coactivator activity. Recruited to the promoter region by co-operatively binding to factors such as Myc (P01108) and Tp53 (P02340). Also has histone H2A and H2B deubiquitinase activity which counteracts heterochromatin silencing. Interacts with the UV-damaged DNA binding proteins Ddb1 (Q3U1J4) and Ddb2 (Q99J79), suggesting possible roles in transcription-coupled pre-mRNA splicing and DNA damage repair. SAGA complex has also been called STAGA complex, it is considered as the same complex in later publications (PMID:19114550, 25111486, 18206972, 15115762). The subunit composition also largely overlaps with TFTC complex (CPX-916) which has been separately described but may prove to be a different form of the same complex.

Properties: Organized into several functional submodules: a structural core including the activator binding module and consisting of TRRAP, TADA1, SUPT3H, SUPT20H, SUPT7L and the TAF subunits, a histone acetyltransferase (HAT) module consisting of ADA2B, ADA3, KAT2A and SGF29, a histone deubiquitinase (DUB) module consisting of ATXN7, ATXN7L3, ENY2 and USP22, and a splicing module consisting of SF3B3 and SF3B5. Inclusion of SF3B5 is based on orthology from Drosophila melanogaster (PMID:27185460).

Gene Ontology: cysteine-type deubiquitinase activity (GO:0004843); positive regulation of transcription, DNA-templated (GO:0045893); zinc ion binding (GO:0008270); regulation of DNA repair (GO:0006282); transcription coactivator activity (GO:0003713); p53 binding (GO:0002039); transcription coactivator binding (GO:0001223); regulation of RNA splicing (GO:0043484); SAGA complex (GO:0000124)

Components:
Atxn7l3 (Ataxin-7-like protein 3, UniProt A2AWT3)
Supt3 (UniProt B0QZW4)
zinc atom (CHEBI:27363)
Tada2b (UniProt D3Z4Z0)
Usp22 (Ubiquitin carboxyl-terminal hydrolase 22, UniProt Q5DU02)
Supt20 (Transcription factor SPT20 homolog, UniProt Q7TT00)
Trrap (Transformation/transcription domain-associated protein, UniProt Q80YV3)
Taf10 (Transcription initiation factor TFIID subunit 10, UniProt Q8K0H5)
Tada3 (Transcriptional adapter 3, UniProt Q8R0L9)
Taf6l (TAF6-like RNA polymerase II p300/CBP-associated factor-associated factor 65 kDa subunit 6L, UniProt Q8R2K4)
Atxn7 (Ataxin-7, UniProt Q8R4I1)
Taf12 (Transcription initiation factor TFIID subunit 12, UniProt Q8VE65)
Taf9 (Transcription initiation factor TFIID subunit 9, UniProt Q8VI33)
Taf5l (TAF5-like RNA polymerase II p300/CBP-associated factor-associated factor 65 kDa subunit 5L, UniProt Q91WQ5)
Sf3b3 (Splicing factor 3B subunit 3, UniProt Q921M3)
Sf3b5 (Splicing factor 3B subunit 5, UniProt Q923D4)
Tada1 (Transcriptional adapter 1, UniProt Q99LM9)
Supt7l (STAGA complex 65 subunit gamma, UniProt Q9CZV5)
Sgf29 (SAGA-associated factor 29, UniProt Q9DA08)
Kat2a (Histone acetyltransferase KAT2A, UniProt Q9JHD2)
Eny2 (Transcription and mRNA export factor ENY2, UniProt Q9JIX0)

EC: 2.3.1.48, 3.4.19.12
Rhea reactions: RHEA:21992
Evidence: biological system reconstruction evidence based on inference from background scientific knowledge used in manual assertion (ECO:0005547)
References: PMID 27185460, PMID 28964624, PMID 32140746, PMID 32616828, PMID 33004486, PMID 34112237, PMID 19114550, PMID 25111486, PMID 18206972, PMID 15115762, PMID 11564863, PMID 18250150, PMID 18936164